TRIACYLGLYCEROL SYNTHESIS in Cricetulus griseus
Subsystem of iCHOv1, a genome-scale metabolic model of Cricetulus griseus. It holds 13 reactions and 30 genes.

- Rtotalcoa c + Dihydroxyacetone phosphate -> Acyl-dihydroxyacetone phosphate + CoA in the cytosol. Dihydroxyacetone phosphate acyltransferase, encoded by Gnpat. MetaNetX MNXR138229.
- Rtotalcoa c + Dihydroxyacetone phosphate -> Acyl-dihydroxyacetone phosphate + CoA in the peroxisome/glyoxysome. Dihydroxyacetone phosphate acyltransferase, encoded by Gnpat. MetaNetX MNXR138229.
- Rtotalcoa c + Glycerol 3-phosphate -> Lysophosphatidic acid + CoA in the cytosol. Glycerol-3-phosphate acyltransferase, encoded by Gpat3. MetaNetX MNXR143148.
- Rtotal2coa c + Lysophosphatidic acid -> CoA + Phosphatidate(2-) in the cytosol. 1-acylglycerol-3-phosphate O-acyltransferase 1, encoded by Agpat1 or Gpat4 or Agpat4 or Agpat5 or Agpat3. MetaNetX MNXR95602.
- H2O + Phosphatidate(2-) -> Diglyceride + Phosphate in the cytosol. Phosphatidic acid phosphatase, encoded by Plpp3 or Plpp1 or Plpp2. MetaNetX MNXR103091.
- Rtotal3coa c + Diglyceride -> CoA + Triglyceride in the cytosol. Diacylglycerol acyltransferase, encoded by Dgat2 or Dgat1. MetaNetX MNXR138214.
- H2O + Triglyceride -> R total 3 position + Diglyceride + H+ in the cytosol. Lipase, encoded by Lpl or Pnpla3 or Pnpla2. MetaNetX MNXR138559.
- Diglyceride + H2O -> Rtotal c + H+ + Monoacylglycerol 2 in the cytosol. Lipase, encoded by Lpl or Pnpla3 or Pnpla2. MetaNetX MNXR138551.
- H2O + Monoacylglycerol 2 -> R total 2 position + Glycerol + H+ in the cytosol. Lipase, encoded by Mgll or Abhd12 or Abhd6. MetaNetX MNXR138553.
- Rtotalcoa c + Monoacylglycerol 2 -> CoA + Diglyceride in the cytosol. Monoacylglycerol acyltransferase, no gene assigned. MetaNetX MNXR138628.
- Rtotalcoa c + Glycerol 3-phosphate -> Lysophosphatidic acid + CoA in the mitochondria. Glycerol-3-phosphate acyltransferase, encoded by Gpam or Gpat2. MetaNetX MNXR143148.
- H2O + Phosphatidylglycerol(1-) -> 1 acyl phosphoglycerol + R total 2 position + H+ in the extracellular space. Phospholipase, encoded by Pla2g3 or LOC100768312 or Plb1. MetaNetX MNXR138555.
- H2O + Triglyceride -> R total 3 position + Diglyceride + H+ in the extracellular space. Lipase, encoded by Lipf or LOC100750935 or LOC100750935 or Lipg or LOC100761083 or Lipc or LOC100758718 or LOC100762115. MetaNetX MNXR138559.

Genes: Agpat1, Gpat4, Agpat4, Agpat5, Agpat3, Gnpat, Dgat2, Dgat1, Gpat3, Gpam, Gpat2, Lpl, Pnpla3, Pnpla2, Mgll, Abhd12, Abhd6, Pla2g3, LOC100768312, Plb1, Lipf, LOC100750935, Lipg, LOC100761083, Lipc, LOC100758718, LOC100762115, Plpp3, Plpp1, Plpp2